S100A7: innate immunity interactions
Curated in InnateDB. Organism: Homo sapiens.

EGFR interacts with S100A7 (physical association). pull down, epithelial cell, carcinoma cell line, PMID 16799092; affinity chromatography technology, PMID 16799092